Pathway figure: Human type IA PI 3-kinase pathway components targeted in the RNAi-based screen
Paper: Identification of Components of the Host Type IA Phosphoinositide 3-Kinase Pathway That Promote Internalization of Listeria monocytogenes. Shahanawaz Jiwani, et al. Infect Immun. 2012 Mar;80(3):1252-1266. PMC3294670, F1
Possible Homo sapiens genes, matched automatically to the figure's text: SART3, SLTM, PI3

Caption: Human type IA PI 3-kinase pathway components targeted in the RNAi-based screen. During infection with Listeria, host type IA PI 3-kinase is activated downstream of the Met receptor and plays a critical role in bacterial internalization (, , ). Type IA PI 3-kinase uses PI(4,5)P2 as a substrate and produces the lipid second-messenger product PI(3,4,5)P3 (, ). PI(3,4)P2 is another second messenger, which is generated from PI(3,4,5)P3 by phosphatases (). The RNAi-based screen performed in this study targeted three categories of host genes encoding proteins that act on the type IA PI 3-kinase signaling pathway. Category I genes encode proteins that interact with the 85-kDa regulatory and/or 110-kDa catalytic subunit of PI 3-kinase. Category II genes code for proteins that bind to the PI 3-kinase lipid products PI(3,4,5)P3 and/or PI(3,4)P2. Category III genes encode products that are indirectly controlled by type IA PI 3-kinase.
